Caption: Testosterone exerts slower genomic actions by diffusing through the plasma membrane and binding with intracellular androgen receptors to form complexes. These complexes can then homodimerize and translocate to the nucleus and act as transcription factors at androgen response element (ARE) DNA sequences to enhance or repress transcription. Testosterone can also exert a number of rapid nongenomic effects through actions at membrane bound receptors (shown as examples, G protein coupled receptor and epidermal growth factor receptor). Rapid effects of androgens can induce a number of intracellular events such as stimulation of the MAPK-ERK pathway.
Paper: Sex Differences in Anxiety and Depression: Role of Testosterone. Jenna McHenry, et al. Front Neuroendocrinol. ;35(1):42-57. PMC3946856, Figure 2
Pathway figure: Sex Differences in Anxiety and Depression: Role of Testosterone
